MNXR177884: RXN4FS-1.c

Reaction: CMP (MNXM1103302) + H(+) (MNXM1) + a 1,2-diacyl-sn-glycero-3-phospho-N-methylethanolamine (MNXM32126) = DIACYLGLYCEROL (MNXM1108365) + CDP-N-methylethanolamine (MNXM3941)
Mass and charge balanced.
EC numbers: 2.7.8.-

The same reaction in each source database:
- ModelSEED rxn26756 (RXN4FS-1.c): CDP-N-methylethanolamine + DIACYLGLYCEROL = CMP + H+ + CPD-405
